Complex: Protein geranylgeranyltransferase type III complex
Organism: Saccharomyces cerevisiae S288C
Complex Portal accession: CPX-26486
Also called: geranylgeranyl transferase type-3 complex; GGTase-3 complex; GGTase3 complex; type-III geranylgeranyltransferase complex; geranylgeranyltransferase type 3 complex; GGTase-III complex
Assembly: Heterodimer

Catalyzes the transfer of a 20-hydrocarbon geranyl-geranyl moiety from geranyl-geranyl pyrophosphate to YKT6 (P36015) via a thioether linkage to a cysteine residue located within a conserved C-terminal tandem cysteine motif (CCIIM), where the second cysteine is mono-farnseylated, resulting in a doubly prenylated protein.

Gene Ontology: geranylgeranyltransferase type III activity (GO:0170068); geranylgeranyltransferase-III complex (GO:0170069)

Components:
- zinc(2+) (CHEBI:29105)
- BET2 (Geranylgeranyl transferase type-2 subunit beta, UniProt P20133), 1 copy
- ECM9 (Protein ECM9, UniProt Q02202), 1 copy

EC: 2.5.1.60
Rhea reactions: RHEA:21240
Evidence: physical interaction evidence used in manual assertion (ECO:0000353); intact:EBI-64043403
References: PMID 40049413